Pathway figure: TLR2-mediated NFKB signaling pathway is involved in PPV1-induced apoptosis in PK-15 cells
Paper: TLR2-mediated NF-κB signaling pathway is involved in PPV1-induced apoptosis in PK-15 cells. Menglong Xu, et al. Vet Res Commun. 2022 Jun 21 :1-11. PMC9213050, F7
Automatic matches of the figure's words to Homo sapiens gene names (unchecked): TLR2, MYD88, TIRAP, IRAK4, TRAF6

Caption: The signal pathway of apoptosis mediated by PPV1. As indicated, TLR2-mediated NF-κB signaling pathway is involved in PPV1-induced apoptosis in PK-15 cells
